EC 1.13.11.53, acireductone dioxygenase (Ni2+-requiring) (SABIO-RK enzyme)
Other names: 1,2-dihydroxy-5-(methylthio)pent-1-en-3-one:oxygen oxidoreductase (formate- and CO-forming); ARD; 2-hydroxy-3-keto-5-thiomethylpent-1-ene dioxygenase (ambiguous); acireductone dioxygenase (ambiguous); E-2
Class: Oxidoreductases > Acting on single donors with incorporation of molecular oxygen > With incorporation of two atoms of oxygen

Reactions measured:
- O2 + 1,2-Dihydroxy-3-ketopent-1-ene <-> Formate + Propanoate + Carbon monoxide
- O2 + 1,2-Dihydroxyhex-1-en-3-one <-> Formate + Butanoate + Carbon monoxide